Gucy1a3: innate immunity interactions
Curated in InnateDB. Organism: Mus musculus.

- Egr2 interacts with Gucy1a3 (physical association; Gucy1a3 dna). chromatin immunoprecipitation assay, CD4-positive helper T cell, lymphoid tissue, PMID 23548837